Pathway: S-adenosyl-L-methionine biosynthesis
Organism: Francisella tularensis subsp. mediasiatica (strain FSC147)

Class: Amino-acid biosynthesis

Sub-pathway: S-adenosyl-L-methionine from L-methionine
Step 1 of 1: S-adenosylmethionine synthase, gene metK (FTM_0214), UniProt B2SFE1, EC 2.5.1.6
  L-methionine + ATP + H2O = S-adenosyl-L-methionine + phosphate + diphosphate [RHEA:21080]
  Cofactors: Mg(2+), K(+)
  Location: Cytoplasm
  Evidence for the pathway: by sequence model
